# Dopamine
KEGG drug group DG00213

Class
  Cardiovascular agent
  DG01703  Cardiotonic
  DG01699  Catecholamine cardiotonic
  Neuropsychiatric agent
  DG01472  Dopamine agonist
  Metabolizing enzyme substrate
  DG01592  COMT substrate
  DG02917  MAO substrate
  DG03179  MAOB substrate
  Transporter substrate
  DG02854  SLC22A2 substrate

Members
  D07870  Dopamine (INN)
  D00633  Dopamine hydrochloride (JP19/USP)  <JP/US>

Comment
  ATC code: C01CA04
